TRPT1 (Homo sapiens): relations recorded in Comparative Toxicogenomics Database

TRPT1 is affected by FR900359 [PMID 37730182]; acrolein [PMID 32699268, 32845096]; acrylamide [PMID 28959563, 32763439]; alpha-pinene [PMID 32699268]; aristolochic acid A [PMID 33212167]; benzo[e]pyrene [PMID 30157460]; butan-1-ol [PMID 29432896]; cisplatin [PMID 27392435]; copper(II) sulfate [PMID 19549813]; coumarin [PMID 35688186]; hydralazine [PMID 17183730]; ivermectin [PMID 32959892]; methapyrilene [PMID 30157460]; ozone [PMID 32699268, 32845096]; urethane [PMID 28818685]; valproic acid [PMID 17183730, 25979313, 29154799]; volatile organic compound [PMID 32699268].